glucosinolate biosynthesis from phenylalanine

Source: MetaCyc pathway diagram

Processes:
1. a reduced [NADPH-hemoprotein reductase] + O2 + phe => an oxidized [NADPH-hemoprotein reductase] + N-hydroxy-L-phenylalanine + H2O + H+
2. O2 + N-hydroxy-L-phenylalanine + a reduced [NADPH-hemoprotein reductase] => N,N-dihydroxy-L-phenylalanine + H2O + an oxidized [NADPH-hemoprotein reductase]
3. H+ + N,N-dihydroxy-L-phenylalanine => H2O + CO2 + (E)-phenylacetaldehyde oxime
4. O2 + (E)-phenylacetaldehyde oxime + a reduced [NADPH-hemoprotein reductase] => 1-aci-nitro-2-phenylethane + H2O + an oxidized [NADPH-hemoprotein reductase]
5. glutathione + 1-aci-nitro-2-phenylethane => (Z)-1-(glutathion-S-yl)-N-hydroxy-2-phenylethan-1-imine + H2O
6. (Z)-1-(glutathion-S-yl)-N-hydroxy-2-phenylethan-1-imine + H2O => glu + (Z)-1-(L-cysteinyglycin-S-yl)-N-hydroxy-2-phenylethan-1-imine
   catalysed by: AT4G30550; AT4G30530
7. H2O + (Z)-1-(L-cysteinyglycin-S-yl)-N-hydroxy-2-phenylethan-1-imine => (Z)-1-(L-cystein-S-yl)-N-hydroxy-2-phenylethan-1-imine + gly
8. H2O + (Z)-1-(L-cystein-S-yl)-N-hydroxy-2-phenylethan-1-imine => (Z)-N-hydroxy-2-phenylacetimidothioate + ammonium + pyruvate + H+
   catalysed by: AT2G20610
9. (Z)-1-(L-cysteinyglycin-S-yl)-N-hydroxy-2-phenylethan-1-imine + H2O => (Z)-N-hydroxy-2-phenylacetimidothioate + H+ + L-seryl-glycine
   catalysed by: AT2G20610
10. UDP-α-D-glucose + (Z)-N-hydroxy-2-phenylacetimidothioate => UDP + desulfoglucotropaeolin
   catalysed by: N-hydroxythioamide S-β-glucosyltransferase (inhibited by Zn2+, Cu2+, Co2+); UGT74B1
11. desulfoglucotropaeolin + PAPS => H+ + glucotropaeolin + 3',5'-ADP
   catalysed by: AtST5a

Identifier: PWY-2821
